Pathway: thiamine diphosphate biosynthesis
Organism: Aliivibrio fischeri (strain MJ11) (Vibrio fischeri)

Class: Cofactor biosynthesis

Member: Phosphomethylpyrimidine synthase, gene thiC (VFMJ11_0033), UniProt B5FF66, EC 4.1.99.17
  5-amino-1-(5-phospho-beta-D-ribosyl)imidazole + S-adenosyl-L-methionine = 4-amino-2-methyl-5-(phosphooxymethyl)pyrimidine + CO + 5'-deoxyadenosine + formate + L-methionine + 3 H(+) [RHEA:24840]
  Cofactors: [4Fe-4S] cluster
  Function: Catalyzes the synthesis of the hydroxymethylpyrimidine phosphate (HMP-P) moiety of thiamine from aminoimidazole ribotide (AIR) in a radical S-adenosyl-L-methionine (SAM)-dependent reaction.
  Evidence for the pathway: by sequence model
Member: Thiazole synthase, gene thiG (VFMJ11_0037), UniProt B5FF70, EC 2.8.1.10
  [ThiS sulfur-carrier protein]-C-terminal-Gly-aminoethanethioate + 2-iminoacetate + 1-deoxy-D-xylulose 5-phosphate = [ThiS sulfur-carrier protein]-C-terminal Gly-Gly + 2-[(2R,5Z)-2-carboxy-4-methylthiazol-5(2H)-ylidene]ethyl phosphate + 2 H2O + H(+) [RHEA:26297]
  Location: Cytoplasm
  Function: Catalyzes the rearrangement of 1-deoxy-D-xylulose 5-phosphate (DXP) to produce the thiazole phosphate moiety of thiamine. Sulfur is provided by the thiocarboxylate moiety of the carrier protein ThiS. In vitro, sulfur can be provided by H(2)S.
  Evidence for the pathway: by sequence model
Member: tRNA sulfurtransferase, gene thiI (VFMJ11_0736), UniProt B5FBH1, EC 2.8.1.4
  [ThiI sulfur-carrier protein]-S-sulfanyl-L-cysteine + a uridine in tRNA + 2 reduced [2Fe-2S]-[ferredoxin] + ATP + H(+) = [ThiI sulfur-carrier protein]-L-cysteine + a 4-thiouridine in tRNA + 2 oxidized [2Fe-2S]-[ferredoxin] + AMP + diphosphate [RHEA:24176]
  [ThiS sulfur-carrier protein]-C-terminal Gly-Gly-AMP + S-sulfanyl-L-cysteinyl-[cysteine desulfurase] + AH2 = [ThiS sulfur-carrier protein]-C-terminal-Gly-aminoethanethioate + L-cysteinyl-[cysteine desulfurase] + A + AMP + 2 H(+) [RHEA:43340]
  Location: Cytoplasm
  Function: Catalyzes the ATP-dependent transfer of a sulfur to tRNA to produce 4-thiouridine in position 8 of tRNAs, which functions as a near-UV photosensor. Also catalyzes the transfer of sulfur to the sulfur carrier protein ThiS, forming ThiS-thiocarboxylate. This is a step in the synthesis of thiazole, in the thiamine biosynthesis pathway. The sulfur is donated as persulfide by IscS.
  Evidence for the pathway: by sequence model

Sub-pathway: 4-methyl-5-(2-phosphoethyl)-thiazole from 5-(2-hydroxyethyl)-4-methylthiazole
Step 1 of 1: Hydroxyethylthiazole kinase, gene thiM (VFMJ11_A0359), UniProt B5ET96, EC 2.7.1.50
  5-(2-hydroxyethyl)-4-methylthiazole + ATP = 4-methyl-5-(2-phosphooxyethyl)-thiazole + ADP + H(+) [RHEA:24212]
  Cofactors: Mg(2+)
  Evidence for the pathway: by sequence model
